Pathway figure: TF cascades under glucagon control
Paper: The Three Ds of Transcription Activation by Glucagon: Direct, Delayed, and Dynamic. Ido Goldstein, et al. Endocrinology. 2018 Jan;159(1):206-216. PMC6283435, Figure 3
Text mining of the figure suggests these Homo sapiens genes: YY1, TFEB, EGR1, KLF15

Caption: TF cascades under glucagon control. Upon activation by glucagon, the cAMP/CREB pathway induces a group of genes that themselves encode TFs. These secondary TFs lead to a second wave of gene transcription, thus expanding the scope of glucagon-related gene regulation. Evidence suggests that these waves of transcription facilitate the temporal organization of the fasting response in liver. ERRG, estrogen-related receptor γ; KLF15, Krüppel-like factor 15; YY1, Yin Yang 1.
